Pathway figure: Egg activation in Drosophila
Paper: Activating embryonic development in Drosophila. Emir E. Avilés-Pagán, et al. Semin Cell Dev Biol. 2018 Dec;84:100-110. PMC6301029, F4
Possible Drosophila melanogaster genes, matched automatically to the figure's text: egg, ca, sra, Apc, CycB, Cdk1, CaMKII, gnu, png, plu
Possible Homo sapiens genes, matched automatically to the figure's text: APC, CDK1, GSK3B
Possible Mus musculus genes, matched automatically to the figure's text: Apc, Cdk1, Gsk3b

Caption: Overview of egg activation in Drosophila. Passage of the oocyte through the oviduct triggers egg activation. During activation, a single wave of calcium moves through the cytoplasm, starting from the poles and moving towards the middle of the egg. The increase in intracellular Ca2+ requires an influx of extracellular Ca2+, presumably via activation of mechanosensitive channels and a release of Ca2+ from ER stores. The increase in intracellular Ca2+ leads to activation in Ca2+signaling components at egg activation, such as SRA, calcineurin, and potentially CAMKII, which then regulate downstream targets. The preparation of the oocyte for the consequent Ca2+signaling at egg activation appears to be set up during oocyte maturation, as phosphorylation of SRA by GSK3β during late oogenesis is required for proper egg activation. Completion of meiosis is linked to the activation of Ca2+signaling in the oocyte, and a potential target of this pathway is the APC/C, whose activation leads to a decrease in CycB/Cdk1 activity and meiotic progression. As high CycB/Cdk1 in the mature oocyte leads to inhibitory phosphorylation of GNU, an activating subunit of the PNG complex, the decrease of CycB/Cdk1 levels at activation allows for dephosphorylation of GNU, which then binds and activates the PNG complex. The PNG complex then mediates translational control of many maternal mRNAs during egg activation. At activation, changes to the cytoskeleton and crosslinking of the vitelline membrane also ensue (not depicted).
